Haecon_GEMv05: Glycosylphosphatidylinositol (GPI)-anchor biosynthesis
Organism: Haemonchus contortus
20 reactions and 15 genes.

1. MAR08379, EC 2.4.1.198
   PI pool + UDP-N-acetylglucosamine -> H+ + N-acetyl-D-glucosaminylphosphatidylinositol + UDP  (cytosol)
   Genes: (V3C99_005808 and V3C99_008671 and V3C99_010897) or V3C99_013164

2. MAR08380, EC 3.5.1.89
   H2O + N-acetyl-D-glucosaminylphosphatidylinositol -> 6-(alpha-D-glucosaminyl)-1-phosphatidyl-1D-myo-inositol + acetate  (cytosol)
   Genes: V3C99_005291

3. MAR08381, EC 2.3.-.-
   6-(alpha-D-glucosaminyl)-1-phosphatidyl-1D-myo-inositol + palmitoyl-CoA -> CoA + glucosaminyl-acylphosphatidylinositol  (cytosol)
   Genes: V3C99_013072

4. MAR07185, EC 2.4.1.198
   PI pool + UDP-N-acetylglucosamine -> H+ + N-acetyl-D-glucosaminylphosphatidylinositol + UDP  (endoplasmic reticulum)
   Genes: (V3C99_005808 and V3C99_008671 and V3C99_010897) or V3C99_013164

5. MAR07186, EC 3.5.1.89
   H2O + N-acetyl-D-glucosaminylphosphatidylinositol -> 6-(alpha-D-glucosaminyl)-1-phosphatidyl-1D-myo-inositol + acetate  (endoplasmic reticulum)
   Genes: V3C99_005291

6. MAR07187, EC 2.3.-.-
   6-(alpha-D-glucosaminyl)-1-phosphatidyl-1D-myo-inositol + palmitoyl-CoA -> CoA + glucosaminyl-acylphosphatidylinositol  (endoplasmic reticulum)
   Genes: V3C99_013072

7. MAR08383, EC 2.4.1.-
   dolichyl-phosphate-D-mannose + glucosaminyl-acylphosphatidylinositol -> dolichyl-phosphate + H+ + mgacpail heparan sulfate  (endoplasmic reticulum)
   Genes: V3C99_011275

8. MAR08384, EC 2.4.1.-
   dolichyl-phosphate-D-mannose + mgacpail heparan sulfate -> dolichyl-phosphate + H+ + m2gacpail heparan sulfate  (endoplasmic reticulum)
   Genes: V3C99_006206

9. MAR08392, EC 2.7.-.-
   m2gacpail heparan sulfate + PE-LD pool -> 1,2-diacylglycerol-LD-PE pool + memgacpail heparan sulfate  (endoplasmic reticulum)
   Genes: V3C99_006125

10. MAR08391, EC 2.7.-.-
   mgacpail heparan sulfate + PE-LD pool -> 1,2-diacylglycerol-LD-PE pool + emgacpail heparan sulfate  (endoplasmic reticulum)
   Genes: V3C99_006125

11. MAR08387, EC 2.4.1.-
   dolichyl-phosphate-D-mannose + emgacpail heparan sulfate -> dolichyl-phosphate + H+ + memgacpail heparan sulfate  (endoplasmic reticulum)
   Genes: V3C99_006206

12. MAR08394, EC 2.7.-.-
   m3gacpail heparan sulfate + PE-LD pool -> 1,2-diacylglycerol-LD-PE pool + m2emgacpail heparan sulfate  (endoplasmic reticulum)
   Genes: V3C99_006125

13. MAR08397, EC 2.7.-.-
   em3gacpail heparan sulfate + PE-LD pool -> 1,2-diacylglycerol-LD-PE pool + em2emgacpail heparan sulfate  (endoplasmic reticulum)
   Genes: V3C99_006125

14. MAR08402
   em2emgacpail heparan sulfate + glycophosphatidylinositol-(GPI)-anchored-protein-precursor -> em2emgacpail_prot heparan sulfate + gpi_sig  (endoplasmic reticulum)
   Genes: V3C99_001329 and V3C99_002506 and V3C99_006324 and V3C99_006331 and V3C99_009664

15. MAR08403, EC 3.1.-.-
   em2emgacpail_prot heparan sulfate + H2O -> dem2emgacpail_prot heparan sulfate + H+ + palmitate  (endoplasmic reticulum)
   Genes: V3C99_013957

16. MAR08399, EC 2.7.-.-
   emem2gacpail heparan sulfate + PE-LD pool -> 1,2-diacylglycerol-LD-PE pool + gpi heparan sulfate  (endoplasmic reticulum)
   Genes: V3C99_006125

17. MAR08404
   glycophosphatidylinositol-(GPI)-anchored-protein-precursor + gpi heparan sulfate -> gpi_prot heparan sulfate + gpi_sig  (endoplasmic reticulum)
   Genes: V3C99_001329 and V3C99_002506 and V3C99_006324 and V3C99_006331 and V3C99_009664

18. MAR08405, EC 3.1.-.-
   gpi_prot heparan sulfate + H2O -> dgpi_prot heparan sulfate + H+ + palmitate  (endoplasmic reticulum)
   Genes: V3C99_013957

19. MAR08406
   glycophosphatidylinositol-(GPI)-anchored-protein-precursor + m3gacpail heparan sulfate -> gpi_sig + m3gacpail_prot heparan sulfate  (endoplasmic reticulum)
   Genes: V3C99_001329 and V3C99_002506 and V3C99_006324 and V3C99_006331 and V3C99_009664

20. MAR08407
   glycophosphatidylinositol-(GPI)-anchored-protein-precursor + mem2emgacpail heparan sulfate -> gpi_sig + mem2emgacpail_prot heparan sulfate  (endoplasmic reticulum)
   Genes: V3C99_001329 and V3C99_002506 and V3C99_006324 and V3C99_006331 and V3C99_009664

Genes: V3C99_005808, V3C99_008671, V3C99_010897, V3C99_013164, V3C99_005291, V3C99_013072, V3C99_011275, V3C99_006206, V3C99_006125, V3C99_001329, V3C99_002506, V3C99_006324, V3C99_006331, V3C99_009664, V3C99_013957